EC 7.2.2.13: Na+/K+-exchanging ATPase (BRENDA) (part 8 of 12)
Reaction: ATP + H2O + Na+[side 1] + K+[side 2] = ADP + phosphate + Na+[side 2] + K+[side 1]

Localisation (continued):
- sarcolemma (the functional density of the enzyme is significantly higher in t-tubules compared to external sarcolemma. Subunit isoform alpha2 is enriched in t-tubules, while isoform alpha1 is almost uniformly distributed between the t-tubules and external sarcolemma); Rattus norvegicus [Despa 2007]
- secretory granule; Schistosoma mansoni [Skelly 2001]
- T-tubule (subunit isoform alpha2 abundance is higher in the t-tubules than in the surface sarcolemma. The isoform is functinally coupled to the Na+/Ca2+-exchanger and can regulate Ca2+ handling without changing global concentration of Na+); Rattus norvegicus [Swift 2007]
- T-tubule (the functional density of the enzyme is significantly higher in t-tubules compared to external sarcolemma. Subunit isoform alpha2 is enriched in t-tubules, while isoform alpha1 is almost uniformly distributed between the t-tubules and external sarcolemma); Rattus norvegicus [Despa 2007]
- transport vesicle (neuronal vesicles in axons associated with the peripheral muscle layer); Schistosoma mansoni [Skelly 2001]
- transverse tubule (patchy presence of subunit isoform alpha1 in the transverse tubules and surface sarcolemma, isoform alpha2 is distributed continously in the tramsverse tubules alone. Isoform alpha3 is expressed prominently in the intercalated discs. Subunit isoform beta1 is located in the transverse tubules and surface sarcolemma, and isoform beta2 is mainly located in the intercalated disc); Cavia porcellus [Harada 2006]
- transverse tubule (patchy presence of subunit isoform alpha1 in the transverse tubules and surface sarcolemma, isoform alpha2 is distributed continuously in the transverse tubules alone. Isoform alpha3 is expressed slightly. Subunit isoform beta1 is located in the transverse tubules and surface sarcolemma, and isoform beta2 is mainly located in the intercalated disc); Rattus norvegicus [Harada 2006]

Source tissue:
- enzyme is not detected in skeletal muscle or the dorsal vessel; Bombyx mori [Homareda 2010]
- expression analysis of isozymes alpha1 and alpha3; Mus musculus, Homo sapiens [Yang 2009]
- method for histochemical localization of the enzyme; Gallus gallus, Cavia porcellus, Mus musculus, Homo sapiens, Rattus norvegicus, Oryctolagus cuniculus, Canis lupus familiaris, Frog, Cheloniidae [Mayahara 1988]
- A-172 cell (glioblastoma cells, A172 cells overexpress Na/K-ATPase alpha1 isoform in the caveolar structure); Homo sapiens [Garcia 2010]
- A-549 cell; Homo sapiens [Takada 2009, Piacente 2009]
- A-549 cell (type II lung adenocarcinoma epithelial cells); Homo sapiens [Feng 2011]
- adult (male and female); Schistosoma mansoni [Skelly 2001]
- aorta; Rattus norvegicus [Mayahara 1988, Dias 2014]
- aorta (electrogenic Na+K+-ATPase partially contributes to the ustained hyperpolarization of endothelial cells in response to acetylcholine); Rattus norvegicus [Bondarenko 2006]
- astrocyte; Rattus norvegicus [Nguyen 2009]
- bladder (isolated mucosal cells of); Rhinella marina [Cortas 1971]
- blood platelet; Homo sapiens [Mayahara 1988]
- brain; Rattus norvegicus, Bos taurus, Cavia porcellus, Clarias batrachus, Solea senegalensis, Monopterus albus, Trachemys scripta [Brodsky 1990, Ver 1995, Schuurman 1981, Taniguchi 1972, Schneider 1988, Mayahara 1988, Sweadner 1989, Akera 1971, Segall 2001, Billimoria 2006, Maiti 2009, Bruening 2009, Garcia 2010, Armesto 2015, Chen 2013, Hickey 2012, Stecyk 2017]
- brain (capillary endothelium); Rattus norvegicus [Mayahara 1988]
- brain (cerebral cortex); Sus scrofa [Chen 2010]
- brain (cerebral, ipsilateral cortex); Rattus norvegicus [Lima 2009]
- brain (cortex); Cavia porcellus, Bos taurus, Rattus norvegicus [Schuurman 1981, Ribeiro 2009]
- brain (little changes in enzyme alpha subunit isoform composition between summer and winter. Exposure to anoxia does not affect the activity of Na+K+-ATPase, but there is a 150fold extension in brain anoxia tolerance by seasonal changes in energy supply-demand ratio. Enzyme shows 10times lower catalytic activity in winter than in summer); Carassius carassius [Vornanen 2006]
- brain (mainly alpha2- and alpha3 isoform); Cavia porcellus [Garcia 2009]
- brain (neocortex); Rattus norvegicus [Nguyen 2009]
- brain cortex; Sus scrofa [Petrovic 2013]
- brain cortex cell line; Rattus norvegicus [Ramalho 2018]
- BxPC-3 cell; Homo sapiens [Piacente 2009]
- Caco-2 cell; Homo sapiens [Yang 2014, El Moussawi 2018]
- Caco-2 cell (CACO-2BBE cell); Homo sapiens [Musch 2008]
- carcinoma cell; Homo sapiens [Piacente 2009, Yang 2009]
- carcinoma cell (rodent cancer cells lack discernable expression of the alpha3 subunit Na,K-ATPase isoform); Mus musculus [Yang 2009]
- cardiac muscle; Rattus norvegicus [Mayahara 1988]
- cardiac myocyte; Rattus norvegicus, Oryctolagus cuniculus, Mus musculus, Felis catus [Peluffo 2004a, White 2006, Sapia 2010]
- cardiomyocyte; Rattus norvegicus [Swift 2007, Sepp 2014]
- central nervous system; Mus musculus, Rattus norvegicus [Mayahara 1988, de Juan-Sanz 2013]
- cerebellum; Rattus norvegicus [Perez-Gomez 2010, Botta 2010]
- cerebellum (cerebellar granule cells); Rattus norvegicus [Petrushanko 2006]
- cerebral cortex; Rattus norvegicus, Sus scrofa, Ovis aries [Ver 1995, Mayahara 1988, Krinulovic 2006, Kim 2006, Chen 2009, Pereyra-Alfonso 2008, Mehter 2009]
- cerebral cortical neuron; Rattus norvegicus [Desfrere 2009, Sibarov 2012]
- chorioallantois; Gallus gallus [Mayahara 1988]
- choroid plexus; Rattus norvegicus, Oryctolagus cuniculus, Frog [Mayahara 1988]
- collecting duct; Mammalia [Vinciguerra 2005]
- colon; Rattus norvegicus, Oryctolagus cuniculus, Homo sapiens [Mayahara 1988, Yang 2014]
- commercial preparation; Sus scrofa [Chen 2010]
- cornea; Rattus norvegicus [Mayahara 1988]
- ear (inner ear); Cavia porcellus [Mayahara 1988]
- egg; Schistosoma mansoni [Skelly 2001]
- electric organ; Electrophorus electricus [Robinson 1979, Schuurman 1981, Ching 2015]
- embryo; Danio rerio [Doganli 2012]
- epiphyseal growth plate; Gallus gallus [Mayahara 1988]
- epithelium; Clibanarius vittatus [Antunes 2017]
- erythrocyte; Homo sapiens, Rattus norvegicus [Schuurman 1981, Fortes 1973, Panin 2014]
- erythrocyte (neonatal); Homo sapiens [Vasarhelyi 1998]
- extensor digitorum longus; Rattus norvegicus, Mus musculus [Juel 2009, Radzyukevich 2009]
- fast twitch muscle fiber (glycolytic fiber); Rattus norvegicus [Juel 2009]
- gall bladder (epithelium); Mus musculus [Mayahara 1988]
- gastrocnemius (red portion of the muscle); Rattus norvegicus [Juel 2009]
- gill; Macrobrachium rosenbergii, Clibanarius vittatus, Callinectes ornatus, Macrobrachium amazonicum, Callinectes danae, Salmo salar, Oreochromis mossambicus, Takifugu obscurus, Solea senegalensis, Xiphopenaeus kroyeri, Oreochromis niloticus, Luciobarbus capito, Oreochromis urolepis hornorum x Oreochromis mossambicus, Oreochromis mossambicus x Oreochromis urolepis hornorum, Oreochromis urolepis hornorum, Cardisoma guanhumi [Wilder 2000, Goncalves 2006, Garcon 2007, Belli 2009, Silva 2008, McCormick 2008, Tipsmark 2011, Li 2014, Armesto 2015, Franca 2013, Leone 2015, Qiang 2013, Geng 2016, Zhu 2018, Fabri 2019, Antunes 2017, Farias 2017, Lucena 2017]
- gill (Na+K+-ATPase constitutes 80% of total ATPase activity); Macrobrachium amazonicum [Santos 2007]
- gill (acclimation to dilute seawater induces increased expression of Na+K+-ATPase and enzyme activity, with the increase being less in juveniles than in larger crabs. Juveniles maintain osmotic and ionic homeostasis by the expression and utilization of extremely high levels of gill Na+K+ATPase, in posterior, as well in anterior, gills); Callinectes sapidus [Li 2006]
- gill (in the apical region of the epithelial pillar cells, and throughout the pillar cell bodies); Cardisoma guanhumi [Farias 2017]
- gill (neither osmotic pressure, Na+K+-ATPase activity, nor free amino acids are affected by diets rich/low in highly unsaturated fatty acids. Higher water content in gills of shrimp exposed to low salinty is counteracted by increased content in highly unsaturated fatty acids); Penaeus vannamei [Hurtado 2007]
- gill following acclimation in dilute seawater, specific activity of Na+K+-ATPase is progressively increased up to 3.9fold. Increased enzyme activity may be modulated by the changed proportion of fatty acids in the purified membranes of posterior gills. Long-term acclimation to dilute seawater results in increase in metallothionein content in posterior gill; Carcinus aestuarii [Lucu 2008]
- gizzard; Rattus norvegicus [Sweadner 1989]
- glial cell; Mus musculus [Dobretsov 1996]
- granule cell (of the input layer of cerebellar cortex); Rattus norvegicus [Botta 2010]
- gut; Solea senegalensis [Armesto 2015]
- heart; Cavia porcellus, Rattus norvegicus, Sus scrofa, Bos taurus, Ovis aries, Canis lupus familiaris [Schuurman 1981, Sweadner 1989]
- heart (Na+K+-ATPase activity is positively regulated via an N-terminal phosphorylation site that is necessary for correct heart morphogenesis to occur, and maintenance of Zonula occludens-1 junction belts requires ion pump activity); Danio rerio [Cibrian-Uhalte 2007]
- heart (adult); Rattus norvegicus [Segall 2001]
- heart (fetal); Rattus norvegicus [Segall 2001]
- hippocampus; Rattus norvegicus [Streck 2002, Ramalho 2018]
- hippocampus (differential distribution of enzyme alpha subunit isoforms in subicular interneurones and pyramidal cells. While ATP1A3-isoforms regulate sodium and potassium homeostasis in subicular interneurones, ATPA1-isoforms assume this function in pyramidal cells); Mus musculus [Richards 2007]
- HK-2 cell (proximal tubule cell line); Homo sapiens [Zhang 2010]
- human embryonic kidney cell (293T cell); Homo sapiens [Liang 2006]
- Hunter's organ; Electrophorus electricus [Ching 2015]
- hypothalamus; Rattus norvegicus [Viola 2007, Carageorgiou 2007]
- intestine; Solea senegalensis [Armesto 2015]
- intestine (pyloric caeca, posterior intestine, anterior intestine); Sparus aurata [Almansa 2001]
- Johnston's organ; Drosophila melanogaster [Roy 2013]
- JURKAT cell; Homo sapiens [Zavareh 2008]
- juvenile; Solea senegalensis, Oreochromis niloticus [Armesto 2015, Qiang 2013]

References:
[Brodsky 1990] Brodsky, J.L.; Guidotti, G. Hydrolytic properties of the (Na+,K+)-ATPase isoenzymes for beta-(2-furyl)acryloyl phosphate. A pseudosubstrate for the sodium pump (1990), Biochem. Biophys. Res. Commun., 172, 1055-1059.
[Vasarhelyi 1998] Vasarhelyi, B.;Ver, A.; Nobilis, A.; Szabo, T.; Tulassay, T. Functional and structural properties of Na+/K+-ATPase enzyme in neonatal erythrocytes (1998), Eur. J. Clin. Invest., 28, 543-545.
[Dobretsov 1996] Dobretsov, M.; Stimers, J.R. Characterization of the Na/K pump current in N20-1 oligodendrocytes (1996), Brain Res., 724, 103-111.
[Wilder 2000] Wilder, M.N.; Huong, D.T.T.; Atmomarsono, M.; Hien, T.T.T.; Phu, T.Q.; Yang, W.J. Characterization of Na/K-ATPase in Macrobrachium rosenbergii and the effect of changing salinity on enzymatic activity (2000), Comp. Biochem. Physiol. A, 125, 377-388.
[Ver 1995] Ver, A.; Csermely, P.; Banyasz, T.; Kovacs, T.; Somogyi, J. Alterations in the properties and isoform ratios of brain Na+/K+-ATPase in streptozotocin diabetic rats (1995), Biochim. Biophys. Acta, 1237, 143-150.
[Robinson 1979] Robinson, J.D.; Flashner, M.S. The (Na+ + K+)-activated ATPase. Enzymic and transport properties (1979), Biochim. Biophys. Acta, 549, 145-176.
[Schuurman 1981] Schuurman, F.; Stekhoven, F.; Bonting, S.L. Transport adenosine triphosphatases: properties and functions (1981), Physiol. Rev., 61, 1-76.
[Taniguchi 1972] Taniguchi, K.; Iida, S. Two apparently different oubain binding sites of (Na+-K+)-ATPase (1972), Biochim. Biophys. Acta, 288, 98-102.
[Schneider 1988] Schneider, J.W.; Mercer, R.W.; Benz, E.J.; Levenson, R. Molecular cloning of Na+,K+-ATPase alpha subunit gene using antibody probes (1988), Methods Enzymol., 156, 379-392.
[Mayahara 1988] Mayahara, H.; Ogawa, K. Histochemical localization of Na+,K+-ATPase (1988), Methods Enzymol., 156, 417-430.
[Sweadner 1989] Sweadner, K.J. Isozymes of the Na+/K+-ATPase (1989), Biochim. Biophys. Acta, 988, 185-220.
[Akera 1971] Akera, T. Quantitative aspects of the interaction between ouabain and (Na+ + K+)-activated ATPase in vitro (1971), Biochim. Biophys. Acta, 249, 53-62.
[Fortes 1973] Fortes, P.A.G.; Ellory, J.C.; Lew, V.L. Suramin: a potent ATPase inhibitor acts on the inside surface of the sodium pump (1973), Biochim. Biophys. Acta, 318, 262-272.
[Cortas 1971] Cortas, N.; Walser, M. (Na+ -K+)-activated ATPase in isolated mucosal cells of toad bladder (1971), Biochim. Biophys. Acta, 249, 181-187.
[Streck 2002] Streck, E.L.; Zugno, A.I.; Tagliari, B.; Sarkis, J.J.; Wajner, M.; Wannmacher, C.M.; Wyse, A.T. On the mechanism of the inhibition of Na(+), K(+)-ATPase activity caused by homocysteine (2002), Int. J. Dev. Neurosci., 20, 77-81.
[Segall 2001] Segall, L.; Daly, S.E.; Blostein, R. Mechanistic basis for kinetic differences between the rat alpha 1, alpha 2, and alpha 3 isoforms of the Na,K-ATPase (2001), J. Biol. Chem., 276, 31535-31541.
[Almansa 2001] Almansa, E.; Sanchez, J.J.; Cozzi, S.; Casariego, M.; Cejas, J.; Diaz, M. Segmental heterogeneity in the biochemical properties of the Na+-K+-ATPase along the intestine of the gilthead seabream (Sparus aurata L.) (2001), J. Comp. Physiol. B, 171, 557-567.
[Skelly 2001] Skelly, P.J.; Dougan, P.M.; Maule, A.; Day, T.A.; Shoemaker, C.B. Cloning and characterization of a muscle isoform of a Na,K-ATPase alpha subunit (SNaK1) from Schistosoma mansoni (2001), Parasitology, 123, 277-284.
[Petrushanko 2006] Petrushanko, I.; Bogdanov, N.; Bulygina, E.; Grenacher, B.; Leinsoo, T.; Boldyrev, A.; Gassmann, M.; Bogdanova, A. Na-K-ATPase in rat cerebellar granule cells is redox sensitive (2006), Am. J. Physiol. Regul. Integr. Comp. Physiol., 290, R916-925.
[Peluffo 2004a] Peluffo, R.D. Effect of ADP on Na(+)-Na(+) exchange reaction kinetics of Na,K-ATPase (2004), Biophys. J., 87, 883-898.
[Liang 2006] Liang, M.; Cai, T.; Tian, J.; Qu, W.; Xie, Z.J. Functional characterization of Src-interacting Na/K-ATPase using RNA interference assay (2006), J. Biol. Chem., 281, 19709-19719.
[White 2006] White, C.; Hamilton, E.; Garcia, A.; Rasmussen, H. PKA inhibits the Na+-K+pump in cadiac myocytes via superoxide (2006), J. Mol. Cell. Cardiol., 41, 744-745.
[Vinciguerra 2005] Vinciguerra, M.; Mordasini, D.; Vandewalle, A.; Feraille, E. Hormonal and nonhormonal mechanisms of regulation of the NA,K-pump in collecting duct principal cells (2005), Semin. Nephrol., 25, 312-321.
[Despa 2007] Despa, S.; Bers, D.M. Functional analysis of Na+/K+-ATPase isoform distribution in rat ventricular myocytes (2007), Am. J. Physiol. Cell Physiol., 293, C321-C327.
[Vornanen 2006] Vornanen, M.; Paajanen, V. Seasonal changes in glycogen content and Na+-K+-ATPase activity in the brain of crucian carp (2006), Am. J. Physiol. Regul. Integr. Comp. Physiol., 291, R1482-R1489.
[Bondarenko 2006] Bondarenko, A.; Sagach, V. Na+-K+-ATPase is involved in the sustained ACh-induced hyperpolarization of endothelial cells from rat aorta (2006), Br. J. Pharmacol., 149, 958-965.
[Billimoria 2006] Billimoria, F.R.; Dave, B.N.; Katyare, S.S. Neonatal hypothyroidism alters the kinetic properties of Na+, K+-ATPase in synaptic plasma membranes from rat brain (2006), Brain Res. Bull., 70, 55-61.
[Swift 2007] Swift, F.; Tovsrud, N.; Enger, U.H.; Sjaastad, I.; Sejersted, O.M. The Na+/K+-ATPase alpha2-isoform regulates cardiac contractility in rat cardiomyocytes (2007), Cardiovasc. Res., 75, 109-117.
[Goncalves 2006] Goncalves, R.R.; Masui, D.C.; McNamara, J.C.; Mantelatto, F.L.; Garcon, D.P.; Furriel, R.P.; Leone, F.A. A kinetic study of the gill (Na+, K+)-ATPase, and its role in ammonia excretion in the intertidal hermit crab, Clibanarius vittatus (2006), Comp. Biochem. Physiol. A, 145A, 346-356.
[Hurtado 2007] Hurtado, M.A.; Racotta, I.S.; Civera, R.; Ibarra, L.; Hernandez-Rodriguez, M.; Palacios, E. Effect of hypo- and hypersaline conditions on osmolality and Na+/K+-ATPase activity in juvenile shrimp (Litopenaeus vannamei) fed low- and high-HUFA diets (2007), Comp. Biochem. Physiol. A, 147, 703-710.
[Garcon 2007] Garcon, D.P.; Masui, D.C.; Mantelatto, F.L.; McNamara, J.C.; Furriel, R.P.; Leone, F.A. K+ and NH+4 modulate gill (Na+,K+)-ATPase activity in the blue crab, Callinectes ornatus: Fine tuning of ammonia excretion (2007), Comp. Biochem. Physiol. A, 147A, 145-155.
[Santos 2007] Santos, L.C.; Belli, N.M.; Augusto, A.; Masui, D.C.; Leone, F.A.; McNamara, J.C.; Furriel, R.P. Gill (Na+,K+)-ATPase in diadromous, freshwater palaemonid shrimps: Species-specific kinetic characteristics and alpha-subunit expression (2007), Comp. Biochem. Physiol. A, 148A, 178-188.
[Lucu 2008] Lucu, C.; Pavici?, J.; Ivankovi?, D.; Pavici?-Hamer, D.; Najdek, M. Changes in Na+/K+-ATPase activity, unsaturated fatty acids and metallothioneins in gills of the shore crab Carcinus aestuarii after dilute seawater acclimation (2008), Comp. Biochem. Physiol. A, 149, 362-372.
[Cibrian-Uhalte 2007] Cibrian-Uhalte, E.; Langenbacher, A.; Shu, X.; Chen, J.N.; Abdelilah-Seyfried, S. Involvement of zebrafish Na+,K+ ATPase in myocardial cell junction maintenance (2007), J. Cell Biol., 176, 223-230.
[Krinulovic 2006] Krinulovic, K.S.; Vasic, V.M. Interaction of some Pd(II) complexes with Na+ /K+-ATPase: inhibition, kinetics, prevention and recovery (2006), J. Enzyme Inhib. Med. Chem., 21, 459-465.
[Li 2006] Li, T.; Roer, R.; Vana, M.; Pate, S.; Check, J. Gill area, permeability and Na+,K+ -ATPase activity as a function of size and salinity in the blue crab, Callinectes sapidus (2006), J. Exp. Zool. A, 305, 233-245.
[Richards 2007] Richards, K.S.; Bommert, K.; Szabo, G.; Miles, R. Differential expression of Na+/K+-ATPase alpha-subunits in mouse hippocampal interneurones and pyramidal cells (2007), J. Physiol., 585, 491-505.
[Harada 2006] Harada, K.; Lin, H.; Endo, Y.; Fujishiro, N.; Sakamoto, Y.; Inoue, M. Subunit composition and role of Na+,K+-ATPases in ventricular myocytes (2006), J. Physiol. Sci., 56, 113-121.
[Viola 2007] Viola, M.S.; Rodriguez de Lores Arnaiz, G. Brain Na+, K+-ATPase isoforms: different hypothalamus and mesencephalon response to acute desipramine treatment (2007), Life Sci., 81, 228-233.
[Carageorgiou 2007] Carageorgiou, H.; Pantos, C.; Zarros, A.; Stolakis, V.; Mourouzis, I.; Cokkinos, D.; Tsakiris, S. Changes in acetylcholinesterase, Na+,K+-ATPase, and Mg2+-ATPase activities in the frontal cortex and the hippocampus of hyper- and hypothyroid adult rats (2007), Metab. Clin. Exp., 56, 1104-1110.
[Kim 2006] Kim, C.R.; Sadowska, G.B.; Petersson, K.H.; Merino, M.; Sysyn, G.D.; Padbury, J.F.; Stonestreet, B.S. Effects of postnatal steroids on Na+/K+-ATPase activity and alpha1- and beta1-subunit protein expression in the cerebral cortex and renal cortex of newborn lambs (2006), Reprod. Fertil. Dev., 18, 413-423.
[Chen 2009] Chen, R.J.; Chung, T.Y.; Li, F.Y.; Lin, N.H.; Tzen, J.T. Effect of sugar positions in ginsenosides and their inhibitory potency on Na+/K+-ATPase activity (2009), Acta Pharmacol. Sin., 30, 61-69.
[Musch 2008] Musch, M.W.; Lucioni, A.; Chang, E.B. Aldosterone regulation of intestinal Na absorption involves SGK-mediated changes in NHE3 and Na+ pump activity (2008), Am. J. Physiol. Gastrointest. Liver Physiol., 295, G909-G919.
[Juel 2009] Juel, C. Na+-K+-ATPase in rat skeletal muscle: muscle fiber-specific differences in exercise-induced changes in ion affinity and maximal activity (2009), Am. J. Physiol. Regul. Integr. Comp. Physiol., 296, R125-R132.
[Zavareh 2008] Zavareh, R.B.; Lau, K.S.; Hurren, R.; Datti, A.; Ashline, D.J.; Gronda, M.; Cheung, P.; Simpson, C.D.; Liu, W.; Wasylishen, A.R.; Boutros, P.C.; Shi, H.; Vengopal, A.; Jurisica, I.; Penn, L.Z.; Reinhold, V.N.; Ezzat, S.; Wrana, J.; Rose, D.R.; Schachter, H.; Dennis, J.W.; Schimmer, A.D. Inhibition of the sodium/potassium ATPase impairs N-glycan expression and function (2008), Cancer Res., 68, 6688-6697.
[Belli 2009] Belli, N.M.; Faleiros, R.O.; Firmino, K.C.; Masui, D.C.; Leone, F.A.; McNamara, J.C.; Furriel, R.P. Na,K-ATPase activity and epithelial interfaces in gills of the freshwater shrimp Macrobrachium amazonicum (Decapoda, Palaemonidae) (2009), Comp. Biochem. Physiol. A, 152, 431-439.
[Silva 2008] Silva, E.C.; Masui, D.C.; Furriel, R.P.; Mantelatto, F.L.; McNamara, J.C.; Barrabin, H.; Leone, F.A.; Scofano, H.M.; Fontes, C.F. Regulation by the exogenous polyamine spermidine of Na,K-ATPase activity from the gills of the euryhaline swimming crab Callinectes danae (Brachyura, Portunidae) (2008), Comp. Biochem. Physiol. B, 149, 622-629.
[McCormick 2008] McCormick, S.D.; Regish, A.; ODea, M.F.; Shrimpton, J.M. Are we missing a mineralocorticoid in teleost fish? Effects of cortisol, deoxycorticosterone and aldosterone on osmoregulation, gill Na+,K+ -ATPase activity and isoform mRNA levels in Atlantic salmon (2008), Gen. Comp. Endocrinol., 157, 35-40.
[Pereyra-Alfonso 2008] Pereyra-Alfonso, S.; Del Valle Armanino, M.; Vazquez, C.; Pena, C.; Rodriguez de Lores Arnaiz, G. High-affinity neurotensin receptor is involved in phosphoinositide turnover increase by inhibition of sodium pump in neonatal rat brain (2008), Neurochem. Res., 33, 2206-2213.
[Garcia 2009] Garcia, D.G.; Bianco, E.M.; Santos, M.D.; Pereira, R.C.; Faria, M.V.; Teixeira, V.L.; Burth, P. Inhibition of mammal Na(+)K(+)-ATPase by diterpenes extracted from the Brazilian brown alga Dictyota cervicornis (2009), Phytother. Res., 23, 943-947.
[Desfrere 2009] Desfrere, L.; Karlsson, M.; Hiyoshi, H.; Malmersjoe, S.; Nanou, E.; Estrada, M.; Miyakawa, A.; Lagercrantz, H.; El Manira, A.; Lal, M.; Uhlen, P. Na,K-ATPase signal transduction triggers CREB activation and dendritic growth (2009), Proc. Natl. Acad. Sci. USA, 106, 2212-2217.
[Radzyukevich 2009] Radzyukevich, T.L.; Lingrel, J.B.; Heiny, J.A. The cardiac glycoside binding site on the Na,K-ATPase alpha2 isoform plays a role in the dynamic regulation of active transport in skeletal muscle (2009), Proc. Natl. Acad. Sci. USA, 106, 2565-2570.
[Mehter 2009] Mehter, N.S.; Sadowska, G.B.; Malaeb, S.N.; Stonestreet, B.S. Na+, K+-ATPase activity and subunit isoform protein abundance: effects of antenatal glucocorticoids in the frontal cerebral cortex and renal cortex of ovine fetuses (2009), Reprod. Sci., 16, 294-307.
[Chen 2010] Chen, R.J.; Chung, T.Y.; Li, F.Y.; Yang, W.H.; Jinn, T.R.; Tzen, J.T. Steroid-like compounds in Chinese medicines promote blood circulation via inhibition of Na+/K+ -ATPase (2010), Acta Pharmacol. Sin., 31, 696-702.
[Takada 2009] Takada, Y.; Matsuo, K.; Ogura, H.; Bai, L.; Toki, A.; Wang, L.; Ando, M.; Kataoka, T. Odoroside A and ouabain inhibit Na+/K+-ATPase and prevent NF-kappaB-inducible protein expression by blocking Na+-dependent amino acid transport (2009), Biochem. Pharmacol., 78, 1157-1166.
[Ribeiro 2009] Ribeiro, C.A.; Leipnitz, G.; Amaral, A.U.; de Bortoli, G.; Seminotti, B.; Wajner, M. Creatine administration prevents Na+,K+-ATPase inhibition induced by intracerebroventricular administration of isovaleric acid in cerebral cortex of young rats (2009), Brain Res., 1262, 81-88.
[Lima 2009] Lima, F.D.; Oliveira, M.S.; Furian, A.F.; Souza, M.A.; Rambo, L.M.; Ribeiro, L.R.; Silva, L.F.; Retamoso, L.T.; Hoffmann, M.S.; Magni, D.V.; Pereira, L.; Fighera, M.R.; Mello, C.F.; Royes, L.F. Adaptation to oxidative challenge induced by chronic physical exercise prevents Na+,K+-ATPase activity inhibition after traumatic brain injury (2009), Brain Res., 1279, 147-155.
[Maiti 2009] Maiti, A.K.; Paul, G.; Maity, B.; Mazumdar, D.; Saha, N.C. Chromium III exposure inhibits brain Na+K+ATPase activity of Clarias batrachus L. involving lipid peroxidation and deficient mitochondrial electron transport chain activity (2009), Bull. Environ. Contam. Toxicol., 83, 479-483.
[Feng 2011] Feng, S.; Chen, W.; Cao, D.; Bian, J.; Gong, F.Y.; Cheng, W.; Cheng, S.; Xu, Q.; Hua, Z.C.; Yin, W. Involvement of Na+, K+-ATPase and its inhibitors in HuR-mediated cytokine mRNA stabilization in lung epithelial cells (2011), Cell. Mol. Life Sci., 68, 109-124.
[Zhang 2010] Zhang, Y.R.; Yuan, Z.Y. Dopamine-mediated inhibition of renal Na+/K+-ATPase in HK-2 cells is reduced by ouabain (2010), Clin. Exp. Pharmacol. Physiol., 37, 613-618.
[Sapia 2010] Sapia, L.; Palomeque, J.; Mattiazzi, A.; Petroff, M.V. Na+/K+-ATPase inhibition by ouabain induces CaMKII-dependent apoptosis in adult rat cardiac myocytes (2010), J. Mol. Cell. Cardiol., 49, 459-468.
[Piacente 2009] Piacente, S.; Masullo, M.; De Neve, N.; Dewelle, J.; Hamed, A.; Kiss, R.; Mijatovic, T. Cardenolides from Pergularia tomentosa display cytotoxic activity resulting from their potent inhibition of Na+/K+-ATPase (2009), J. Nat. Prod., 72, 1087-1091.
[Perez-Gomez 2010] Perez-Gomez, A.; Novelli, A.; Fernandez-Sanchez, M.T. Na+/K+-ATPase inhibitor palytoxin enhances vulnerability of cultured cerebellar neurons to domoic acid via sodium-dependent mechanisms (2010), J. Neurochem., 114, 28-38.
[Yang 2009] Yang, P.; Menter, D.G.; Cartwright, C.; Chan, D.; Dixon, S.; Suraokar, M.; Mendoza, G.; Llansa, N.; Newman, R.A. Oleandrin-mediated inhibition of human tumor cell proliferation: importance of Na,K-ATPase alpha subunits as drug targets (2009), Mol. Cancer Ther., 8, 2319-2328.
[Bruening 2009] Bruening, C.A.; Prigol, M.; Barancelli, D.A.; Nogueira, C.W.; Zeni, G. Disubstituted diaryl diselenides inhibit delta-ALA-D and Na+, K+-ATPase activities in rat brain homogenates in vitro (2009), Mol. Cell. Biochem., 332, 17-24.
[Garcia 2010] Garcia, D.G.; Amorim, L.M.; de Castro Faria, M.V.; Freire, A.S.; Santelli, R.E.; Da Fonseca, C.O.; Quirico-Santos, T.; Burth, P. The anticancer drug perillyl alcohol is a Na/K-ATPase inhibitor (2010), Mol. Cell. Biochem., 345, 29-34.
[Nguyen 2009] Nguyen, K.T.; Shin, J.W.; Rae, C.; Nanitsos, E.K.; Acosta, G.B.; Pow, D.V.; Buljan, V.; Bennett, M.R.; Else, P.L.; Balcar, V.J. Rottlerin inhibits (Na+, K+)-ATPase activity in brain tissue and alters D-aspartate dependent redistribution of glutamate transporter GLAST in cultured astrocytes (2009), Neurochem. Res., 34, 1767-1774.
[Botta 2010] Botta, P.; de Souza, F.M.; Sangrey, T.; De Schutter, E.; Valenzuela, C.F. Alcohol excites cerebellar Golgi cells by inhibiting the Na+/K+ ATPase (2010), Neuropsychopharmacology, 35, 1984-1996.
[Homareda 2010] Homareda, H. Properties of silkworm Na+/K+-ATPase (2010), J. Biochem., 148, 623-630.
[Tipsmark 2011] Tipsmark, C.K.; Breves, J.P.; Seale, A.P.; Lerner, D.T.; Hirano, T.; Grau, E.G. Switching of Na+, K+-ATPase isoforms by salinity and prolactin in the gill of a cichlid fish (2011), J. Endocrinol., 209, 237-244.
[Li 2014] Li, J.; Wang, J.; Yang, L.; Chen, Y.; Yang, Z. Changes in plasma osmolality and Na+/K+ ATPase activity of juvenile obscure puffer Takifugu obscurus following salinity challenge (2014), Biochem. Syst. Ecol., 56, 111-117.
[Panin 2014] Panin, L.; Mokrushnikov, P. The action of androgens on Na+,K+-ATPase activity of erythrocyte membranes (2014), Biophysics, 59, 98-104.
[Armesto 2015] Armesto, P.; Infante, C.; Cousin, X.; Ponce, M.; Manchado, M. Molecular and functional characterization of seven Na+/K+-ATPase beta subunit paralogs in Senegalese sole (Solea senegalensis Kaup, 1858) (2015), Comp. Biochem. Physiol. B, 182, 14-26.
[Doganli 2012] Doganli, C.; Kjaer-Sorensen, K.; Knoeckel, C.; Beck, H.C.; Nyengaard, J.R.; Honore, B.; Nissen, P.; Ribera, A.; Oxvig, C.; Lykke-Hartmann, K. The alpha2Na+/K+-ATPase is critical for skeletal and heart muscle function in zebrafish (2012), J. Cell Sci., 125, 6166-6175.
[Petrovic 2013] Petrovic, V.; Colovic, M.; Krstic, D.; Vujacic, A.; Petrovic, S.; Joksic, G.; Bugarcic, A.; Vasic, V. In vitro effects of some gold complexes on Na+/K+ ATPase activity and cell proliferation (2013), J. Inorg. Biochem., 124, 35-41.
[Franca 2013] Franca, J.L.; Pinto, M.R.; Lucena, M.N.; Garcon, D.P.; Valenti, W.C.; McNamara, J.C.; Leone, F.A. Subcellular localization and kinetic characterization of a gill (Na+, K+)-ATPase from the giant freshwater prawn Macrobrachium rosenbergii (2013), J. Membr. Biol., 246, 529-543.
[Leone 2015] Leone, F.A.; Lucena, M.N.; Rezende, L.A.; Garcon, D.P.; Pinto, M.R.; Mantelatto, F.L.; McNamara, J.C. A kinetic characterization of (Na+, K+)-ATPase activity in the gills of the pelagic seabob shrimp Xiphopenaeus kroyeri (Decapoda, Penaeidae) (2015), J. Membr. Biol., 248, 257-272.
[de Juan-Sanz 2013] de Juan-Sanz, J.; Nunez, E.; Villarejo-Lopez, L.; Perez-Hernandez, D.; Rodriguez-Fraticelli, A.E.; Lopez-Corcuera, B.; Vazquez, J.; Aragon, C. Na+/K+-ATPase is a new interacting partner for the neuronal glycine transporter GlyT2 that downregulates its expression in vitro and in vivo (2013), J. Neurosci., 33, 14269-14281.
[Sibarov 2012] Sibarov, D.A.; Bolshakov, A.E.; Abushik, P.A.; Krivoi, I.I.; Antonov, S.M. Na+,K+-ATPase functionally interacts with the plasma membrane Na+,Ca2+ exchanger to prevent Ca2+ overload and neuronal apoptosis in excitotoxic stress (2012), J. Pharmacol. Exp. Ther., 343, 596-607.
[Qiang 2013] Qiang, J.; Wang, H.; Kpundeh, M.; He, J.; Xu, P. Effect of water temperature, salinity, and their interaction on growth, plasma osmolality, and gill Na+, K+-ATPase activity in juvenile GIFT tilapia Oreochromis niloticus (L.) (2013), J. Therm. Biol., 38, 331-338.
[Yang 2014] Yang, P.; Cartwright, C.; Efuet, E.; Hamilton, S.R.; Wistuba, I.I.; Menter, D.; Addington, C.; Shureiqi, I.; Newman, R.A. Cellular location and expression of Na+, K+ -ATPase alpha subunits affect the anti-proliferative activity of oleandrin (2014), Mol. Carcinog., 53, 253-263.
[Ching 2015] Ching, B.; Woo, J.M.; Hiong, K.C.; Boo, M.V.; Choo, C.Y.; Wong, W.P.; Chew, S.F.; Ip, Y.K. Na+/K+-ATPase alpha-subunit (Nkaalpha) isoforms and their mRNA expression levels, overall Nkaalpha protein abundance, and kinetic properties of Nka in the skeletal muscle and three electric organs of the electric eel, Electrophorus electricus (2015), PLoS ONE, 10, e0118352.
[Chen 2013] Chen, X.L.; Wee, N.L.; Hiong, K.C.; Ong, J.L.; Chng, Y.R.; Ching, B.; Wong, W.P.; Chew, S.F.; Ip, Y.K. Properties and expression of Na+/K+-ATPase alpha-subunit isoforms in the brain of the swamp eel, Monopterus albus, which has unusually high brain ammonia tolerance (2013), PLoS ONE, 8, e84298.
[Dias 2014] Dias, F.M.; Ribeiro, R.F.; Fernandes, A.A.; Fiorim, J.; Travaglia, T.C.; Vassallo, D.V.; Stefanon, I. Na+K+-ATPase activity and K+ channels differently contribute to vascular relaxation in male and female rats (2014), PLoS ONE, 9, e106345.
[Sepp 2014] Sepp, M.; Sokolova, N.; Jugai, S.; Mandel, M.; Peterson, P.; Vendelin, M. Tight coupling of Na+/K+-ATPase with glycolysis demonstrated in permeabilized rat cardiomyocytes (2014), PLoS ONE, 9, e99413.
[Roy 2013] Roy, M.; Sivan-Loukianova, E.; Eberl, D.F. Cell-type-specific roles of Na+/K+ ATPase subunits in Drosophila auditory mechanosensation (2013), Proc. Natl. Acad. Sci. USA, 110, 181-186.
[Hickey 2012] Hickey, K.D.; Buhr, M.M. Characterization of Na+K+-ATPase in bovine sperm (2012), Theriogenology, 77, 1369-1380.
[Geng 2016] Geng, L.; Tong, G.; Jiang, H.; Xu, W. Effect of salinity and alkalinity on Luciobarbus capito gill Na+/K+-ATPase enzyme activity, plasma ion concentration, and osmotic pressure (2016), BioMed Res. Int., 2016, 4605839 .
[Stecyk 2017] Stecyk, J.A.; Farrell, A.P.; Vornanen, M. Na+/K+-ATPase activity in the anoxic turtle (Trachemys scripta) brain at different acclimation temperature (2017), Comp. Biochem. Physiol. A, 206, 11-16 .
[Zhu 2018] Zhu, H.; Liu, Z.; Gao, F.; Lu, M.; Liu, Y.; Su, H.; Ma, D.; Ke, X.; Wang, M.; Cao, J.; Yi, M. Characterization and expression of Na+/K+-ATPase in gills and kidneys of the teleost fish Oreochromis mossambicus, Oreochromis urolepis hornorum and their hybrids in response to salinity challenge (2018), Comp. Biochem. Physiol. A, 224, 1-10 .
[Fabri 2019] Fabri, L.M.; Lucena, M.N.; Garcon, D.P.; Moraes, C.M.; McNamara, J.C.; Leone, F.A. Kinetic characterization of the gill (Na+, K+)-ATPase in a hololimnetic population of the diadromous Amazon River shrimp Macrobrachium amazonicum (Decapoda, Palaemonidae) (2019), Comp. Biochem. Physiol. B, 227, 64-74 .
[Antunes 2017] Antunes, C.D.; Lucena, M.N.; Garcon, D.P.; Leone, F.A.; McNamara, J.C. Low salinity-induced alterations in epithelial ultrastructure, Na+/K+-ATPase immunolocalization and enzyme kinetic characteristics in the gills of the thinstripe hermit crab, Clibanarius vittatus (Anomura, Diogenidae) (2017), J. Exp. Zool. A, 327, 380-397 .
[Farias 2017] Farias, D.L.; Lucena, M.N.; Garcon, D.P.; Mantelatto, F.L.; McNamara, J.C.; Leone, F.A. A kinetic characterization of the gill (Na+, K+)-ATPase from the semi-terrestrial mangrove crab Cardisoma guanhumi Latreille, 1825 (Decapoda, Brachyura) (2017), J. Membr. Biol., 250, 517-534 .
[Lucena 2017] Lucena, M.N.; Garcon, D.P.; Fontes, C.F.; McNamara, J.C.; Leone, F.A. Polyamines regulate phosphorylation-dephosphorylation kinetics in a crustacean gill (Na+, K+)-ATPase (2017), Mol. Cell. Biochem., 429, 187-198 .
[Ramalho 2018] Ramalho, J.B.; Izaguirry, A.P.; Soares, M.B.; Spiazzi, C.C.; Pavin, N.F.; Affeldt, R.F.; Luedtke, D.S.; Pinton, S.; Santos, F.W.; Prigol, M. Selenofuranoside improves long-term memory deficits in rats after exposure to monosodium glutamate Involvement of Na+, K+-ATPase activity (2018), Physiol. Behav., 184, 27-33 .
[El Moussawi 2018] El Moussawi, L.; Chakkour, M.; Kreydiyyeh, S.I. Epinephrine modulates Na+/K+ ATPase activity in Caco-2 cells via Src, p38MAPK, ERK and PGE2 (2018), PLoS ONE, 13, e0193139 .